Phenol degradation in Pseudomonas sp. (strain CF600)

Class: Aromatic compound metabolism

Member: Acetaldehyde dehydrogenase, gene dmpF, UniProt Q52060, EC 1.2.1.10
  acetaldehyde + NAD(+) + CoA = acetyl-CoA + NADH + H(+) [RHEA:23288] PMID:8419288
  Regulation: Is not activated by Mn(2+), Mg(2+), Ca(2+), Zn(2+) or Co(2+).
  Function: Catalyzes the conversion of acetaldehyde to acetyl-CoA, using NAD(+) and coenzyme A. Can also act on propanal and butanal to form propanoyl-CoA and butanoyl-CoA, respectively. Is the final enzyme in the meta-cleavage pathway for the degradation of aromatic compounds such as phenols, cresols and catechols. NADP(+) can replace NAD(+) but the rate of reaction is much slower.
Member: 4-hydroxy-2-oxovalerate aldolase, gene dmpG, UniProt P51016, EC 4.1.3.39
  (S)-4-hydroxy-2-oxopentanoate = acetaldehyde + pyruvate [RHEA:22624] PMID:8419288
  Regulation: Six- to eight-fold activated by Mn(2+). Retains residual activity after EDTA treatment in vitro. Also activated by NADH and, to a lesser extent, by NAD(+). Strongly inhibited by Zn(2+). Mg(2+) and Ca(2+) have no effect on enzymatic activity.
Member: Phenol 2-monooxygenase, auxiliary component DmpK, gene dmpK, UniProt P19729
  Function: DmpK is an auxiliary protein associated with the multicomponent phenol hydroxylase DmpLMNOP and it may be involved in the post-translational incorporation of iron into the oxygenase component of the phenol hydroxylase (PubMed:8995386). Required for growth on phenol but not for in vitro phenol hydroxylase activity (PubMed:2254258, PubMed:2254259).
  Evidence for the pathway: experimental (PMID:2254258)
Member: Phenol 2-monooxygenase, oxygenase component DmpL, gene dmpL, UniProt P19730, EC 1.14.13.244
  phenol + NADH + O2 + H(+) => catechol + NAD(+) + H2O [RHEA:57952] PMID:2254259
  Regulation: Requires DmpM for efficient turnover. The activity of DmpLNO oxygenase is inhibited by dithiothreitol (DTT) by a mechanism apparently involving H(2)O(2) generation.
  Evidence for the pathway: experimental (PMID:2254258)
Member: Phenol 2-monooxygenase, stimulatory component DmpM, gene dmpM, UniProt P19731, EC 1.14.13.244
  phenol + NADH + O2 + H(+) => catechol + NAD(+) + H2O [RHEA:57952] PMID:2254259
  Function: Part of a multicomponent enzyme which catalyzes the degradation of phenol and some of its methylated derivatives (PubMed:2254259). DmpM is a regulatory subunit that stimulates the phenol hydroxylase activity of the complex (PubMed:10451366, PubMed:12186554). The steady-state rate of phenol hydroxylase turnover is dependent on the DmpM concentration, with a maximum observed rate at about 1.5 DmpM per oxygenase monomer. Higher concentrations of DmpM inhibit phenol hydroxylase activity (PubMed:12186554). May act by altering the redox potential of the oxygenase (PubMed:12186554). Required for growth on phenol and for in vitro phenol hydroxylase activity (PubMed:2254258, PubMed:2254259).
  Evidence for the pathway: experimental (PMID:2254258)
Member: Phenol 2-monooxygenase, oxygenase component DmpN, gene dmpN, UniProt P19732, EC 1.14.13.244
  phenol + NADH + O2 + H(+) => catechol + NAD(+) + H2O [RHEA:57952] PMID:2254259
  Cofactors: Fe(2+)
  Regulation: Requires DmpM for efficient turnover. The activity of DmpLNO oxygenase is inhibited by dithiothreitol (DTT) by a mechanism apparently involving H(2)O(2) generation.
  Function: Part of a multicomponent enzyme which catalyzes the degradation of phenol and some of its methylated derivatives (PubMed:2254259). DmpL, DmpN and DmpO form the oxygenase component of the complex (PubMed:12186554). Required for growth on phenol and for in vitro phenol hydroxylase activity (PubMed:2254258, PubMed:2254259).
  Evidence for the pathway: experimental (PMID:2254258)
Member: Phenol 2-monooxygenase, oxygenase component DmpO, gene dmpO, UniProt P19733, EC 1.14.13.244
  phenol + NADH + O2 + H(+) => catechol + NAD(+) + H2O [RHEA:57952] PMID:2254259
  Regulation: Requires DmpM for efficient turnover. The activity of DmpLNO oxygenase is inhibited by dithiothreitol (DTT) by a mechanism apparently involving H(2)O(2) generation.
  Function: Part of a multicomponent enzyme which catalyzes the degradation of phenol and some of its methylated derivatives (PubMed:2254259). DmpL, DmpN and DmpO form the oxygenase component of the complex (PubMed:12186554). Required for growth on phenol and for in vitro phenol hydroxylase activity (PubMed:2254258, PubMed:2254259).
  Evidence for the pathway: experimental (PMID:2254258)
Member: Phenol 2-monooxygenase, reductase component DmpP, gene dmpP, UniProt P19734, EC 1.14.13.244
  phenol + NADH + O2 + H(+) => catechol + NAD(+) + H2O [RHEA:57952] PMID:2254259
  Cofactors: FAD, [2Fe-2S] cluster
  Evidence for the pathway: experimental (PMID:2254258)
